CDP-choline + G13200 <=> CMP + G13201
KEGG reaction R12822

[Equation]
CDP-choline + G13200 <=> CMP + G13201

[Compounds]
* CMP (C00055, C9H14N3O8P)
* CDP-choline (C00307, C14H26N4O11P2)

[Pathways]
* Teichoic acid biosynthesis (map00552)

[Enzymes]
* (EC 2.7.8.-)

[Orthologs]
* teichoic acid cholinephosphotransferase (licD2, K25654)
